# Monoalkylglycero-3-phosphate

SwissLipids class SLM:000055198.
Abbreviation: LPA(O-)
Synonyms: Lysophosphatidate (O-)
Parent class: Glycerophosphates
Formula: C3H6O6PR
SMILES: [O-]P([O-])(=O)OCC(CO[*])O[*]
ChEBI: CHEBI:78169
Subclasses: 1-O-alkylglycero-3-phosphate; 1-O-(alk-1-enyl)-glycero-3-phosphate
Lipid structures in the class: 57